Organism: Pseudomonas aeruginosa PAO1
Source: PAMDB

Proteins:
3-ketoacyl-CoA thiolase (fadA, PA3013)

Metabolites:
Acetyl-CoA; Benzoyl acetyl-CoA; Coenzyme A; Propionic acid; Water

Pathway: Ethylbenzene degradation (pae00642)